An enzyme class
Reactions measured:
- ATP + L-Glutamate + Methylamine <-> ADP + Phosphate + N5-Methyl-L-glutamine
- ATP + L-Glutamate + Hydroxylamine <-> ADP + Phosphate + L-gamma-Glutamyl hydroxamate
- ATP + L-Glutamate + NH3 <-> ADP + Phosphate + L-Glutamine

EC 6.3.4.12, glutamate---methylamine ligase (SABIO-RK enzyme)
Other names: L-glutamate:methylamine ligase (ADP-forming); gamma-glutamylmethylamide synthetase
Class: Ligases > Forming carbon-nitrogen bonds > Other carbon--nitrogen ligases